Possible Homo sapiens genes, matched automatically to the figure's text: DCK, HLA-DRB1, CDA, DCTD

Caption: Proposed metabolic pathway for PSI-6130. The kinetic values for the phosphorylation of PSI-6130, PSI-6130-MP, and PSI-6130-DP are from previously published data ().
Paper: The Mechanism of Action of β-d-2′-Deoxy-2′-Fluoro-2′-C-Methylcytidine Involves a Second Metabolic Pathway Leading to β-d-2′-Deoxy-2′-Fluoro-2′-C-Methyluridine 5′-Triphosphate, a Potent Inhibitor of the Hepatitis C Virus RNA-Dependent RNA Polymerase . Eisuke Murakami, et al. Antimicrob Agents Chemother. 2008 Feb;52(2):458-464. PMC2224766, FIG. 3
Pathway figure: Proposed metabolic pathway for PSI-6130
